Category: Arenicin (Arenicin)
Organism: Homo sapiens
Source: TCDB, family

Members (4):
- GKN1, ITM2A, ITM2B, ITM2C